MNXR167226: tRNA(Phe) [7-(3-amino-3-carboxypropyl)wyosine(37)-O]-methyltransferase

Reaction: 7-[(3S)-3-amino-3-carboxypropyl]wyosine(37) in tRNA(Phe) (MNXM1090083) + S-adenosyl-L-methionine (MNXM1363767) = 7-[(3S)-(3-amino-3-methoxycarbonyl)propyl]wyosine(37) in tRNA(Phe) (MNXM1090368) + S-adenosyl-L-homocysteine (MNXM1102167)
Not balanced or not checked.
Compounds:
- 7-[(3S)-3-amino-3-carboxypropyl]wyosine(37) in tRNA(Phe) (MNXM1090083; rheaG:10379)
- S-adenosyl-L-methionine (MNXM1363767; chebi:59789), C15H23N6O5S, charge 1, SMILES C[S+](CC[C@H]([NH3+])C(=O)[O-])C[C@H]1O[C@@H](N2C=NC3=C2N=CN=C3N)[C@H](O)[C@@H]1O
- 7-[(3S)-(3-amino-3-methoxycarbonyl)propyl]wyosine(37) in tRNA(Phe) (MNXM1090368; rheaG:11844)
- S-adenosyl-L-homocysteine (MNXM1102167; chebi:57856), C14H20N6O5S, charge 0, SMILES NC1=NC=NC2=C1N=CN2[C@@H]1O[C@H](CSCC[C@H]([NH3+])C(=O)[O-])[C@@H](O)[C@H]1O
EC numbers: 2.1.1.290 (tRNA(Phe) [7-(3-amino-3-carboxypropyl)wyosine(37)-O]-methyltransferase)

The same reaction in each source database:
- Rhea 36903: 7-[(3S)-3-amino-3-carboxypropyl]wyosine(37) in tRNA(Phe) + S-adenosyl-L-methionine = 7-[(3S)-(3-amino-3-methoxycarbonyl)propyl]wyosine(37) in tRNA(Phe) + S-adenosyl-L-homocysteine
